Organism: Rattus norvegicus (Rat)

Sub-pathway: farnesyl diphosphate from geranyl diphosphate and isopentenyl diphosphate
Step 1 of 1: Farnesyl pyrophosphate synthase, gene Fdps, UniProt P05369, EC 2.5.1.10, 2.5.1.1
  isopentenyl diphosphate + dimethylallyl diphosphate = (2E)-geranyl diphosphate + diphosphate [RHEA:22408]
  isopentenyl diphosphate + (2E)-geranyl diphosphate = (2E,6E)-farnesyl diphosphate + diphosphate [RHEA:19361]
  Cofactors: Mg(2+)
  Regulation: Inactivated by interferon-induced RSAD2. This inactivation may result of disruption of lipid rafts at the plasma membrane, and thus have an antiviral effect since many enveloped viruses need lipid rafts to bud efficiently out of the cell (By similarity).
  Location: Cytoplasm
Step 1 of 1: Geranylgeranyl pyrophosphate synthase, gene Ggps1, UniProt Q6F596, EC 2.5.1.-, 2.5.1.1, 2.5.1.29, 2.5.1.10
  isopentenyl diphosphate + dimethylallyl diphosphate = (2E)-geranyl diphosphate + diphosphate [RHEA:22408]
  isopentenyl diphosphate + (2E)-geranyl diphosphate = (2E,6E)-farnesyl diphosphate + diphosphate [RHEA:19361]
  isopentenyl diphosphate + (2E,6E)-farnesyl diphosphate = (2E,6E,10E)-geranylgeranyl diphosphate + diphosphate [RHEA:17653]
  Cofactors: Mg(2+)
  Location: Cytoplasm. Cytoplasm, perinuclear region. Cytoplasm, myofibril, sarcomere, Z line

Pathway: farnesyl diphosphate biosynthesis (isoprenoid biosynthesis) in Rattus norvegicus (Rat).
